Gene cluster studied by experiment.
Organism: Bacteroides plebeius
Genome: NZ_DS990126.1, 30380-44393
Loci: 
Evidence: sequence homology analysis
PMID: 31275257

Genes in order:

BACPLE_RS06770 (nanU), 5-1558 (-): transporter, TC 8.A.46.1.4
BACPLE_RS06775, 1572-4937 (-): transporter, TC 1.B.14.6.1
BACPLE_RS06780, 5280-6902 (-): CAZyme, CBM93 + GH33
BACPLE_RS06785, 6918-7364 (-): YhcH/YjgK/YiaL family protein
BACPLE_RS06790, 7384-8622 (-): transporter, TC 2.A.1.32.1
BACPLE_RS06795, 8661-9845 (-): N-acylglucosamine 2-epimerase
BACPLE_RS06800, 9856-10773 (-): hypothetical protein
BACPLE_RS06805, 10865-11947 (-): cyclically-permuted mutarotase family protein
BACPLE_RS06810, 12247-13455 (+): transcription factor, MarR,DBD-SUPERFAMILY + 0043935
BACPLE_RS06815, 13518-13727 (-): transcription factor, HTH_3,DBD-SUPERFAMILY + 0043143
BACPLE_RS06820, 13734-13976 (-): hypothetical protein
BACPLE_RS06825, 13991-14014 (-): DUF2975 domain-containing protein

The entry described above is host glycan degradation locus of Bacteroides plebeius (PUL0098).